Pathway figure: The differential expression of structural genes in the phenylalanine pathway
Paper: Transcriptome Analysis Clarified Genes Involved in Betalain Biosynthesis in the Fruit of Red Pitayas (Hylocereus costaricensis). Xingyuan Xi, et al. Molecules. 2019 Feb;24(3):445. PMC6384678, F5

Caption: The differential expression of structural genes in the phenylalanine pathway. Arrows show the metabolic stream, left or upward arrows represent the genes catalyzing the progress, and the number represents the up-/down-regulation times of the genes in red pitayas as compared to white pitayas.
